Birch triterpenes
KEGG drug D12755
Also called: Filsuvez (TN)

[Properties]
  Source: Betula pendula Roth, Betula pubescens Ehrh
  Component: Betulin, Erythrodiol, Betulinic acid, Oleanolic acid, Lupeol

[Efficacy]
  Wound healing

[Diseases]
  Dystrophic and junctional epidermolysis bullosa

[Classification]
  USP drug classification > Dermatological Agents > Dermatological Agents, Other > Wound Care Agents > Birch Triterpenes
  New drug approvals in the USA [br08319.html] > New molecular entities and new therapeutic biological products
  New drug approvals in the USA, Europe and Japan [br08328.html] > Approval dates by FDA, EMA and PMDA

[Comment]
  Birch bark dry extract
  Major component: Betulin
  Product: D12755<US>

[Cross-references]
  PubChem: 497621168
